A drug

## Properties
* Formula: C8H7N3O5
* Exact mass: 225.0386
* Mol weight: 225.16

## Efficacy
* Antiprotozoal, Coccidiostat (veterinary)

Name of this drug: Dinitolmide (INN)
KEGG drug D07857
Also called: D.O.T. (TN)

## Comment
* veterinary medicine

## Cross-references
* CAS: 148-01-6
* PubChem: 96024553
* ChEBI: 174162
* LigandBox: D07857
* NIKKAJI: J2.959I
